SGPP1 (Homo sapiens): relations recorded in HumanCyc
These relations were computed from reaction records, so a cited paper may support only one of the underlying steps.

SGPP1 catalyses a step that precedes the step catalysed by CERS3 [PMID 22038835].